Pathway: 2-deoxy-D-ribose 1-phosphate degradation
Organism: Corynebacterium efficiens (strain DSM 44549 / YS-314 / AJ 12310 / JCM 11189 / NBRC 100395)

Class: Carbohydrate degradation

Sub-pathway: D-glyceraldehyde 3-phosphate and acetaldehyde from 2-deoxy-alpha-D-ribose 1-phosphate
Step 2 of 2: Deoxyribose-phosphate aldolase, gene deoC (CE0401), UniProt Q8FSJ0, EC 4.1.2.4
  2-deoxy-D-ribose 5-phosphate = D-glyceraldehyde 3-phosphate + acetaldehyde [RHEA:12821]
  Location: Cytoplasm
  Function: Catalyzes a reversible aldol reaction between acetaldehyde and D-glyceraldehyde 3-phosphate to generate 2-deoxy-D-ribose 5-phosphate.
  Evidence for the pathway: by sequence model
